col6a4b (ZFIN:ZDB-GENE-160215-2)
Organism: Danio rerio
Type: Gene Ontology causal activity model

Annotated activities:
- ZDB-GENE-160215-2 acts causally upstream of or within muscle cell development [PMID 26362255]
- ZDB-GENE-160215-2 acts causally upstream of or within axonogenesis [PMID 26362255]
- ZDB-GENE-160215-2 acts causally upstream of or within muscle organ development [PMID 26362255]